# RIC8A (RIC8 guanine nucleotide exchange factor A)

Organism: Homo sapiens
Source: PhosphoSitePlus regulatory sites

Modified sites with a known effect (1):
- S502 phosphorylation: VIQPMGMsPRGHLTS | domain Ric8 | function: ubiquitination; protein conformation | process: cell cycle regulation | PMID 24466196

Protein type: GEF; GEF, misc.
UniProt: Q9NPQ8
